Curated chemical-gene interactions, Comparative Toxicogenomics Database
Organism: Rattus norvegicus

The compound results in decreased expression of mRNA:
- Atp1a1 (PMID 24218892)

Effects on cell and tissue processes:
- the compound results in decreased P-type sodium:potassium-exchanging transporter activity, in Lung (PMID 24218892)

Compound: nickel carbonyl (MeSH C005303)
